# YtrA - Lactobacillaceae

Organism: Lactobacillaceae
Source: RegPrecise 3
Regulator type: Transcription factor
Regulation mode: repressor
Genomes: Leuconostoc mesenteroides subsp. mesenteroides ATCC 8293 (5 genes); Oenococcus oeni PSU-1 (4 genes); Lactobacillus plantarum WCFS1 (4 genes); Lactobacillus sakei subsp. sakei 23K (4 genes); Lactobacillus delbrueckii subsp. bulgaricus ATCC BAA-365 (2 genes); Lactobacillus casei ATCC 334 (1 genes); Lactobacillus brevis ATCC 367 (3 genes); Lactobacillus rhamnosus GG (3 genes)
Most common sites: GTGTACTGTGTATTATAGTACAC, CTGTACTAATTAATATAGTACAC, GTGTACTAGTTGTAGTAATACAC, GTGTACTACGTATAATAGTACAG, GTGTACTAGAATAAATAGTACAG, GTGTACTACGTATAATAGTACAC

Regulated gene orthologs, most conserved first:
- ytrA (Predicted transcriptional regulator, GntR family): 8 of 8 genomes (LEUM_0050, OEOE_1803, lp_1959, LSA1419, LBUL_1589, LSEI_2244, LVIS_0408, LGG_02246)
- ytrB (Predicted ABC transporter, ATP-binding protein): 7 of 8 genomes (LEUM_0051, OEOE_1805, lp_1958, LSA1418, LBUL_1588, LVIS_0409, LGG_02245)
- lp_0327 (Predicted ABC transporter, permease protein): 3 of 8 genomes (LSA1416, LVIS_0410, LGG_02244)
- OEOE_1804 (Predicted ABC transporter, permease protein): 2 of 8 genomes (LEUM_0054, OEOE_1804)
- LEUM_0052 (Hypothetical protein): 1 of 8 genomes (LEUM_0052)

Biological process: Hypothetical ABC transporter
Regulator family: GntR/Others
